MNXR141714: cytokinin dehydrogenase

Reaction: Reduced acceptor + 3-methyl-2-butenal + adenine = Cytochrome c + N(6)-dimethylallyladenine + H2O
Not balanced or not checked.
Compounds:
- Reduced acceptor (MNXM1102420; sabiorkM:3063)
- 3-methyl-2-butenal (MNXM1359; chebi:15825), C5H8O, charge 0, SMILES CC(C)=CC=O
- adenine (MNXM168; chebi:16708), C5H5N5, charge 0, SMILES NC1=C2N=CNC2=NC=N1
- Cytochrome c (MNXM1108008; sabiorkM:2072), C42H52FeN8O6S2, charge 0, SMILES CN=C(O)C(N)CSC(C)C1=C(C)/C2=C/C3=C(C(C)SCC(N)C(=O)[N-]C)C(C)=C(/C=C4NC(=C\C5=N/C(=C\C1=N2)C(C)=C5CCC(=O)O)/C(CCC(=O)[O-])=C\4C)N3.[Fe+2]
- N(6)-dimethylallyladenine (MNXM727256; chebi:17660), C10H13N5, charge 0, SMILES CC(C)=CCNC1=C2N=CNC2=NC=N1
- H2O (WATER; mnx:WATER), H2O, charge 0, SMILES [H]O[H]
EC numbers: 1.5.99.12 (cytokinin dehydrogenase)

The same reaction in each source database:
- SABIO-RK 6661: H2O + Cytochrome c + N6-(delta2-Isopentenyl)-adenine = Adenine + Reduced acceptor + 3-Methylbut-2-enal
